SHMT1
Organism: Homo sapiens
Identifier: P34896
Protein name: Serine hydroxymethyltransferase, cytosolic

Regulation collected from pathway and interaction resources:
1. MYC (Myc proto-oncogene protein) activates SHMT1 [SPIKE, Wang; PMID 17093053]
2. PIM1 (Serine/threonine-protein kinase pim-1) acts on SHMT1 [HPRD, PhosphoPoint, SPIKE; PMID 16169070]
3. Signalling regulators without a cited paper, each activates SHMT1: MAX [Wang]
4. MYC (Myc proto-oncogene protein) induces transcription of SHMT1 [DoRothEA-A, RegNetwork, SIGNOR, TRED, TRRUST, DoRothEA confidence A; PMID 12138190, 18628958]
5. hsa-miR-218 targets the mRNA of SHMT1 [miRTarBase; PMID 37799388]
6. hsa-miR-6778-5p targets the mRNA of SHMT1 [miRTarBase; PMID 32142918]
7. hsa-miR-9 targets the mRNA of SHMT1 [miRTarBase; PMID 37799388]
8. Small molecules without a cited paper, each acts on SHMT1: 60838 [CancerDrugsDB]
9. Binding partners, no direction known: CSNK2B [HPRD, SPIKE; PMID 10549165, 16713569]; DLEU1 [HPRD, SPIKE; PMID 16169070]; MAPK9 [HuRI, IntAct; PMID 25416956, 31515488, 32296183]; PRSS23 [HPRD, SPIKE; PMID 16169070]; SHMT1 [HINT, HuRI, IntAct; PMID 30035852, 25416956, 32296183]

Intercellular roles and location: intracellular